Thiamine diphosphate biosynthesis in Rhizobium leguminosarum bv. trifolii (strain WSM2304)

Class: Cofactor biosynthesis

Sub-pathway: 4-methyl-5-(2-phosphoethyl)-thiazole from 5-(2-hydroxyethyl)-4-methylthiazole
Step 1 of 1: Hydroxyethylthiazole kinase, gene thiM (Rleg2_5775), UniProt B6A3G5, EC 2.7.1.50
  5-(2-hydroxyethyl)-4-methylthiazole + ATP = 4-methyl-5-(2-phosphooxyethyl)-thiazole + ADP + H(+) [RHEA:24212]
  Cofactors: Mg(2+)
  Function: Catalyzes the phosphorylation of the hydroxyl group of 4-methyl-5-beta-hydroxyethylthiazole (THZ).
  Evidence for the pathway: by sequence model
